Automatic matches of the figure's words to Homo sapiens gene names (unchecked): DNMT1, HOTAIRM1, SNHG14, H19, DKK1, ULK3, BRD4, LINC00221, ATP2A2

Caption: The role of miR-152 in hematologic malignancies, including multiple myeloma (A), AML-NPM1 (B), diffuse large B-cell lymphoma (C), non-Hodgkin lymphoma (D), chronic myeloid leukemia (E), and acute lymphoblastic leukemia (F). A miR-152 acts as an inhibitor of multiple myeloma by suppressing the expression of DNMT1, DKK1, and BRD4. B By suppressing the expression of ULK3, miR-152-3p can prevent the AML-NPM1 development. C miR-152-3p can inhibit the diffuse large B-cell lymphoma development by targeting unknown oncogenic factors. D miR-152 acts as a suppressor of non-Hodgkin lymphoma by inhibiting the expression of DNMT1. E miR-152 may facilitate the chronic myeloid leukemia development by repressing the expression of the tumor suppressor P27. F miR-152 may support acute lymphoblastic leukemia development by repressing the expression of the tumor suppressor ATP2A2. As illustrated, enzyme DNMT1 and various types of lncRNAs affect miR-152 expression/activity in indicated hematologic malignancies. ATP2A2: ATPase Sarcoplasmic/Endoplasmic Reticulum Ca2 + Transporting 2, BRD4: Bromodomain Containing 4, DKK1: Dickkopf WNT Signaling Pathway Inhibitor 1, DNMT1: DNA (Cytosine-5)-Methyltransferase 1, ULK3: Unc-51 Like Autophagy Activating Kinase 3
Paper: Regulation and function of microRNA-152 in various types of cancers: its upstream regulators and downstream targets. Sara Jafarzadeh, et al. Clin Exp Med. 2025 Jul 11;25(1). PMC12254190, F5
Pathway figure: MiR-152 in hematologic malignancies, including multiple myeloma (A), AML-NPM1 (B), diffuse large B-cell lymphoma (C), non-Hodgkin lymphoma (D), chronic myeloid leukemia (E), and acute lymphoblastic leukemia (F)
